Pathway: proteasomal Pup-dependent pathway
Organism: Corynebacterium efficiens (strain DSM 44549 / YS-314 / AJ 12310 / JCM 11189 / NBRC 100395)

Class: Protein degradation

Member: Pup--protein ligase, gene pafA (CE1623), UniProt Q8FTE6, EC 6.3.1.19
  ATP + [prokaryotic ubiquitin-like protein]-L-glutamate + [protein]-L-lysine = ADP + phosphate + N(6)-([prokaryotic ubiquitin-like protein]-gamma-L-glutamyl)-[protein]-L-lysine.
  Function: Catalyzes the covalent attachment of the prokaryotic ubiquitin-like protein modifier Pup to the proteasomal substrate proteins, thereby targeting them for proteasomal degradation. This tagging system is termed pupylation. The ligation reaction involves the side-chain carboxylate of the C-terminal glutamate of Pup and the side-chain amino group of a substrate lysine.
  Evidence for the pathway: by sequence model
Member: Prokaryotic ubiquitin-like protein Pup, gene pup (CE1624), UniProt Q8FTE5
  Function: Protein modifier that is covalently attached to lysine residues of substrate proteins, thereby targeting them for proteasomal degradation. The tagging system is termed pupylation.
  Evidence for the pathway: by sequence model
